Complex: BAK1-PEPR1, immune response complex
Organism: Arabidopsis thaliana
Complex Portal accession: CPX-26779
Assembly: Heterodimer

A ligand-activated receptor kinase complex that amplifies plant innate immune responses upon perception of endogenous Pep (plant elicitor peptides) or damage indicators known as DAMPs (danger-associated molecular patterns), leading to activation of defense signalling pathways including ROS (reactive oxygen species) production, MAPK cascades, and defense gene expression.

Properties: PROPEP1 (Q9LV87) triggers the expression of several elicitor peptides (PROSCOOP genes), which produce the mature PEP, which in turn binds to the N-terminal domain of PEPR1 or PEPR2 (Q9FZ59, CPX-26779) via a recognition mechanism that is remarkably conserved with the mechanism by which FLS2 (Q9FL28) recognizes flg22, inducing the formation of a PEPR1-BAK1 complex (this complex). Upon Pep perception, PEPR1 dimerizes with BAK1 and trans-phosphorylates it, promoting phosphorylation of BAK1 at Ser-602, Thr-603, Ser-604, and Ser-612 residues, a requirement for Pep-induced immune responses and PEPR1 endocytosis. BAK1 concurrently enhances PEPR1 phosphorylation, after which PEPR1 attenuates BAK1 activity, leading to internalization of the PEPR1-BAK1 complex via clathrin-mediated endocytosis and its trafficking to late endosomes/multivesicular bodies for vacuolar degradation.

Gene Ontology: protein serine/threonine kinase activity (GO:0004674); plasma membrane (GO:0005886); response to wounding (GO:0009611); nucleotide-binding leucine-rich repeat receptor complex (GO:7770053)

Components:
1. BAK1 (BRASSINOSTEROID INSENSITIVE 1-associated receptor kinase 1, UniProt Q94F62), 1 copy
2. PEPR1 (Leucine-rich repeat receptor-like protein kinase PEPR1, UniProt Q9SSL9), 1 copy

EC: 2.7.11.1
Rhea reactions: RHEA:46608, RHEA:17989
Evidence: biological system reconstruction evidence based on inference from background scientific knowledge used in manual assertion (ECO:0005547)
References: PMID 41345823, PMID 26574534, PMID 32047048, PMID 20018402